IL27RA (Homo sapiens): relations recorded in Comparative Toxicogenomics Database
Gene-to-gene relations here were derived automatically, often by joining two papers through a shared chemical. They need not mean that one gene acts on the other.

IL27RA has its expression controlled by NOG [PMID 27188386].
IL27RA is affected by (-)-epigallocatechin 3-gallate [PMID 16084531, 22079256]; 17beta-estradiol [PMID 19619570, 21185374, 31614463]; 2,3,7,8-tetrachlorodibenzodioxine [PMID 19619570]; 5-aza-2'-deoxycytidine [PMID 23300844]; 8-Br-cAMP [PMID 22079614]; Arsenic Trioxide [PMID 19128835]; N(alpha)-methyl-L-tryptophan [PMID 31054353]; N-Nitrosopyrrolidine [PMID 32234424]; N-acetyl-L-cysteine [PMID 16084531]; Resveratrol [PMID 23557933]; actinomycin D [PMID 21527772]; aflatoxin B1 [PMID 30157460]; atrazine [PMID 22378314]; benzo[a]pyrene [PMID 27901495, 32234424]; cadmium atom [PMID 21120746]; carbamazepine [PMID 25979313]; cisplatin [PMID 23300844, 27594783]; copper(II) sulfate [PMID 19549813]; cosmetic [PMID 33325755]; cyclosporin A [PMID 22147139, 27989131]; dorsomorphin [PMID 27188386]; doxorubicin [PMID 29803840]; entinostat [PMID 26272509, 27188386]; flame retardant [PMID 33325755]; isoflavones [PMID 16365062].
IL27RA is affected by lamivudine [PMID 15784690]; nickel atom [PMID 25583101]; panobinostat [PMID 26272509, 27188386]; perfluorooctanoic acid [PMID 33325755]; phytoestrogen [PMID 33325755]; plasticiser [PMID 33325755]; potassium chromate [PMID 22079256]; sarin [PMID 19522546]; sodium arsenite [PMID 34032870]; sunitinib [PMID 31533062]; temozolomide [PMID 31758290]; thimerosal [PMID 27188386]; trichostatin A [PMID 24935251, 26272509, 27188386]; triclosan [PMID 30510588]; valproic acid [PMID 17292431, 25979313, 29154799]; zidovudine [PMID 15784690].